Complex: ESCRT-I complex
Organism: Saccharomyces cerevisiae S288C
Complex Portal accession: CPX-940
Also called: ESCRT-I complex; ESCRT1 complex; Endosomal sorting complex required for transport-I complex.; ESCRT-1 complex
Assembly: Heterotetramer

The ESCRT machinery consists of ESCRT-0 (CPX-1622), -I (this complex), -II (CPX-1623), -III (CPX-1624) and -IV (VPS4 complex, CPX-334) and is required for the downregulation of cell-surface receptors and for the final membrane scission step during endocytosis. The ESCRT-I complex directs the lysosomal degradation of ubiquinated transmembrane proteins.

Properties: MW = 350kDa. The core complex is 18nM long, the stalk being 13nM. Consists of a headpiece attached to a stalk, the latter being important for the stability and assembly of the complex, and may act as a spacer regulating the disposition of the cargo. Is recruited to the multivesicular body (MVB) vesicles by ESCRT-0 which localizes to the endosome by binding to the lipid phosphatidylinositol 3-phosphate. On the endosomal membrane both ESCRT-I and ESCRT-0 bind to ubiquitinated endosomal cargo. A docked model places the stalk parallel to the plane of the membrane, but not in direct contact with it, spatially organizing interactions of membrane-bound structures by imposing physical restrictions on their distances relative to each other.

Gene Ontology: ESCRT I complex (GO:0000813); ubiquitin-dependent protein catabolic process via the multivesicular body sorting pathway (GO:0043130); ubiquitin binding (GO:0043162)

Components:
- STP22 (Suppressor protein STP22 of temperature-sensitive alpha-factor receptor and arginine permease, UniProt P25604), 1 copy
- MVB12 (Multivesicular body sorting factor 12, UniProt P42939), 1 copy
- VPS28 (Vacuolar protein sorting-associated protein 28, UniProt Q02767), 1 copy
- SRN2 (Protein SRN2, UniProt Q99176), 1 copy

PDB structures: 2p22, 2f66, 2caz
Evidence: physical interaction evidence used in manual assertion (ECO:0000353); intact:EBI-1267663
References: PMID 17135292, PMID 17145965, PMID 17442384